Curated chemical-gene interactions, Comparative Toxicogenomics Database
Organism: Mustela putorius furo

Interactions in context:
- the compound results in decreased activity of [CHRNA4 protein alternative form binds to CHRNB2 protein alternative form] (PMID 16569710)
- the compound results in decreased activity of [CHRNA4 protein binds to CHRNB2 protein] (PMID 16569710)

Compound: methyllycaconitine (MeSH C054634)
